L-arginine degradation via AST pathway in Salmonella newport (strain SL254)

Class: Amino-acid degradation

Sub-pathway: L-glutamate and succinate from L-arginine
Step 1 of 5: Arginine N-succinyltransferase, gene astA (SNSL254_A1416), UniProt B4T3Z5, EC 2.3.1.109
  succinyl-CoA + L-arginine = N(2)-succinyl-L-arginine + CoA + H(+) [RHEA:15185]
  Evidence for the pathway: by sequence model
Step 2 of 5: N-succinylarginine dihydrolase, gene astB (SNSL254_A1418), UniProt B4T3Z7, EC 3.5.3.23
  N(2)-succinyl-L-arginine + 2 H2O + 2 H(+) = N(2)-succinyl-L-ornithine + 2 NH4(+) + CO2 [RHEA:19533]
  Function: Catalyzes the hydrolysis of N(2)-succinylarginine into N(2)-succinylornithine, ammonia and CO(2).
  Evidence for the pathway: by sequence model
Step 3 of 5: Succinylornithine transaminase, gene astC (SNSL254_A1415), UniProt B4T3Z4, EC 2.6.1.81
  N(2)-succinyl-L-ornithine + 2-oxoglutarate = N-succinyl-L-glutamate 5-semialdehyde + L-glutamate [RHEA:16953]
  Cofactors: pyridoxal 5'-phosphate
  Function: Catalyzes the transamination of N(2)-succinylornithine and alpha-ketoglutarate into N(2)-succinylglutamate semialdehyde and glutamate. Can also act as an acetylornithine aminotransferase.
  Evidence for the pathway: by sequence model
Step 4 of 5: N-succinylglutamate 5-semialdehyde dehydrogenase, gene astD (SNSL254_A1417), UniProt B4T3Z6, EC 1.2.1.71
  N-succinyl-L-glutamate 5-semialdehyde + NAD(+) + H2O = N-succinyl-L-glutamate + NADH + 2 H(+) [RHEA:10812]
  Evidence for the pathway: by sequence model
Step 5 of 5: Succinylglutamate desuccinylase, gene astE (SNSL254_A1419), UniProt B4T4K3, EC 3.5.1.96
  N-succinyl-L-glutamate + H2O = L-glutamate + succinate [RHEA:15169]
  Cofactors: Zn(2+)
  Evidence for the pathway: by sequence model
